Curated chemical-gene interactions, Comparative Toxicogenomics Database
Organism: Rattus norvegicus

The compound results in increased expression of mRNA:
- Cyp2b2, Cyp3a23-3a1, Sult1b1, Ugt1a1 (PMID 22447239)

Compound: fipronil sulfone (MeSH C534368)
